Reaction: 4-isopropenyl-7-methyloxepan-2-one + H2O = 6-hydroxy-3-isopropenylheptanoate + H(+)
Mass and charge balanced.

The same reaction in each source database:
- MetaCyc: a 4-isopropenyl-7-methyloxepan-2-one + H2O => a 6-hydroxy-3-isopropenylheptanoate + H+
- Rhea: 4-isopropenyl-7-methyloxepan-2-one + H2O = 6-hydroxy-3-isopropenylheptanoate + H(+)
- ModelSEED: H2O + 4-isopropenyl-7-methyloxepan-2-one = H+ + 6-Hydroxy-3-isopropenylheptanoates

Names: monoterpene epsilon-lactone hydrolase; MLH; RXN-9393.c; isoprop(en)ylmethyloxepan-2-one lactonohydrolase
EC numbers: 3.1.1.83 (monoterpene epsilon-lactone hydrolase)
Source identifiers: MetaCyc RXN-9393, Rhea 32507, ModelSEED rxn25538
MetaNetX MNXR192200
